Organism: Homo sapiens
Source: CollecTRI2
Regulator class: DNA-binding transcription factor
Content: signed links from curated resources and from text mining of abstracts (ExTRI2); counts in brackets are statements of an increase or a decrease

Activated targets (8):
- ABCG2 (ATP binding cassette subfamily G member 2 (JR blood group)): ExTRI2 (2 up, 0 down); PMID 30577570
- CSTF2 (cleavage stimulation factor subunit 2): ExTRI2; PMID 20541591
- FAAH (fatty acid amide hydrolase): ExTRI2; PMID 31256211
- HIF1A (hypoxia inducible factor 1 subunit alpha): ExTRI2 (4 up, 0 down); PMID 36351894, 38200452, 34753906
- HNRNPR (heterogeneous nuclear ribonucleoprotein R): ExTRI2; PMID 20541591
- MIR3648-1 (microRNA 3648-1): ExTRI2; PMID 31378783
- NR1H3 (nuclear receptor subfamily 1 group H member 3): ExTRI2 (2 up, 1 down); PMID 29774529, 30776415, 25187371
- PABPN1 (poly(A) binding protein nuclear 1): ExTRI2; PMID 15473865

Repressed targets (3):
- METTL14 (methyltransferase 14, N6-adenosine-methyltransferase non-catalytic subunit): ExTRI2; PMID 37973560
- GPX4 (glutathione peroxidase 4): ExTRI2 (1 up, 1 down); PMID 37973560
- RPS2 (ribosomal protein S2): ExTRI2 (0 up, 2 down); PMID 15473865, 17439947, 18573314, 21059412, 21584310

Targets with no sign in the literature, given a positive sign by the database's default rules (10):
- LDHA (lactate dehydrogenase A): ExTRI2; PMID 35090076
- KHDRBS1 (KH RNA binding domain containing, signal transduction associated 1): ExTRI2; PMID 15473865
- PDCD2L (programmed cell death 2 like): ExTRI2; PMID 27697862
- EPB41L3 (erythrocyte membrane protein band 4.1 like 3): ExTRI2; PMID 15334060
- GAPDH (glyceraldehyde-3-phosphate dehydrogenase): ExTRI2; PMID 31324208
- HNRNPA1 (heterogeneous nuclear ribonucleoprotein A1): ExTRI2; PMID 30577570
- EWSR1 (EWS RNA binding protein 1): ExTRI2; PMID 16044463
- HEG1 (heart development protein with EGF like domains 1): ExTRI2; PMID 37024475
- MYC (MYC proto-oncogene, bHLH transcription factor): ExTRI2; PMID 33991650
- HMGA1 (high mobility group AT-hook 1): ExTRI2; PMID 16157300, 17550233

Regulator: PRMT3 (protein arginine methyltransferase 3)
